Curated chemical-gene interactions, Comparative Toxicogenomics Database
Organism: Homo sapiens

The compound results in decreased activity of protein:
- CDK2, CSK, DYRK1A, LCK, MAPK1, RPS6KA1 (PMID 12534346)
- GSK3B (PMID 15958644)

The compound results in decreased expression of protein:
- BIRC5, MDM2 (PMID 15958644)
- ELN (PMID 21880723)

The compound results in increased expression of protein:
- CDKN1A, CDKN2A, TP53 (PMID 15958644)

Interactions in context:
- the compound promotes the reaction [Nitroprusside results in decreased expression of BIRC5 mRNA] (PMID 14988404)
- [the compound co-treated with Paclitaxel] results in increased activity of CASP3 protein (PMID 16170024)
- [the compound co-treated with Paclitaxel] results in increased activity of CASP9 protein (PMID 16170024)

Effects on cell and tissue processes:
- the compound inhibits the reaction [[PDGFB protein binds to PDGFB protein] which results in increased cell population proliferation], in Fibroblasts, Cells, Cultured (PMID 21880723)
- the compound results in decreased cell population proliferation, in Fibroblasts, Tumor Cells, Cultured (PMID 21880723)
- the compound results in decreased cell population proliferation, in Fibroblasts, Cells, Cultured (PMID 21880723)
- the compound inhibits the reaction [IGF1 protein results in increased elastic fiber assembly], in Fibroblasts, Cells, Cultured (PMID 21880723)
- the compound promotes the reaction [[PDGFB protein binds to PDGFB protein] which results in decreased elastic fiber assembly], in Fibroblasts, Cells, Cultured (PMID 21880723)
- the compound results in decreased elastic fiber assembly, in Fibroblasts, Cells, Cultured (PMID 21880723)

Compound: 6-((3-chloro)anilino)-2-(isopropyl-2-hydroxyethylamino)-9-isopropylpurine (MeSH C471843)
